hsa-miR-889-5p
Organism: Homo sapiens
Identifier: MIMAT0026719

Regulation collected from pathway and interaction resources:
- GATA1 (Erythroid transcription factor) induces transcription of hsa-miR-889-5p [TransmiR; PMID 23420868]
- HNF4A (Hepatocyte nuclear factor 4-alpha) induces transcription of hsa-miR-889-5p [TransmiR; PMID 23775631]